One subsystem of Haecon_GEMv05, a genome-scale metabolic model of Haemonchus contortus: 2 reactions and 2 genes.

1. MAR02288, EC 1.14.19.1
   H+ + heptadecanoyl-CoA + NADPH + O2 => (10Z)-heptadecenoyl-CoA + 2 H2O + NADP+  (cytosol)
   Genes: V3C99_007524 or V3C99_007782

2. MAR02289, EC 1.14.19.1
   H+ + heptadecanoyl-CoA + NADPH + O2 => 9-heptadecenoyl-CoA + 2 H2O + NADP+  (cytosol)
   Genes: V3C99_007524 or V3C99_007782

Genes: V3C99_007524, V3C99_007782

Subsystem: Fatty acid desaturation (odd-chain)